Organism: Saccharomyces cerevisiae S288C
EC: 1.14.18.6, 1.14.18.7
Location: Endoplasmic reticulum membrane; Multi-pass membrane protein
General function: Involved in heme binding
Specific function: Ceramide hydroxylase involved in the alpha-hydroxylation of sphingolipid-associated very long chain fatty acids. Hydroxylates the very long chain fatty acid of ceramides at C2 and C3

Reactions:
N-tetracosanoylsphinganine + NADPH + hydron + oxygen => NADP + water + N-(24-hydroxytetracosanoyl)sphinganine
N-hexacosanylsphinganine + NADPH + hydron + oxygen => NADP + water + N-(26-hydroxyhexacosanoyl)sphinganine
N-Tetracosanoylphytosphingosine + NADPH + hydron + oxygen => N-(24-Hydroxytetracosanoyl)phytosphingosine + NADP + water
N-Hexacosanoylphytosphingosine + NADPH + hydron + oxygen => NADP + N-(26-Hydroxyhexacosanyl)phytosphingosine + water

Metabolites:
NADPH; NADP; N-tetracosanoylsphinganine; N-(24-hydroxytetracosanoyl)sphinganine; N-hexacosanylsphinganine; N-(26-hydroxyhexacosanoyl)sphinganine; N-(24-Hydroxytetracosanoyl)phytosphingosine; N-(26-Hydroxyhexacosanyl)phytosphingosine; hydron; water; oxygen; N-Tetracosanoylphytosphingosine; N-Hexacosanoylphytosphingosine

Gene Ontology:
Component: organelle; membrane-bounded organelle; intracellular membrane-bounded organelle; endoplasmic reticulum
Function: catalytic activity; binding; ion binding; cation binding; metal ion binding; transition metal ion binding; iron ion binding; oxidoreductase activity; heme binding
Process: metabolic process; cellular metabolic process; lipid metabolic process; primary metabolic process; cellular lipid metabolic process; membrane lipid metabolic process; sphingolipid metabolic process; monocarboxylic acid metabolic process; fatty acid metabolic process; fatty acid biosynthetic process; oxidation reduction; organic acid metabolic process; oxoacid metabolic process; carboxylic acid metabolic process

References:
PMID 9169872, PMID 17322287, PMID 9353282, PMID 9368039, PMID 9559540, PMID 12006573, PMID 14562095, PMID 14562106, PMID 16847258, PMID 16652392, PMID 19074599

Protein: Ceramide very long chain fatty acid hydroxylase SCS7 (SCS7, YMR272C, UniProt Q03529); also called Ceramide VLCFA hydroxylase SCS7, Suppressor of calcium sensitivity 7